Curated chemical-gene interactions, Comparative Toxicogenomics Database
Organism: Rattus norvegicus

Interactions in context:
- UGT2B15 protein results in increased metabolism of the compound (PMID 7574722)

Effects on cell and tissue processes:
- the compound affects bone development, in Ulna (PMID 39278549)
- the compound affects cholesterol metabolic process, in Serum (PMID 39278549)
- [the compound affects cholesterol metabolic process] which results in increased abundance of Cholesterol, in Serum (PMID 39278549)
- the compound affects feeding behavior (PMID 39278549)
- the compound results in decreased spermatogenesis, in Epididymis (PMID 39278549)
- the compound results in decreased sperm motility, in Vas Deferens (PMID 39278549)
- the compound affects testosterone biosynthetic process, in Serum (PMID 39278549)
- [the compound affects testosterone biosynthetic process] which results in decreased abundance of Testosterone, in Serum (PMID 39278549)

Compound: alpha-terpineol (MeSH C016775)
